Effect of Germination on Alfalfa and Buckwheat: Phytochemical Profiling by UHPLC-ESI-QTOF-MS/MS, Bioactive Compounds, and In-Vitro Studies of Their Diabetes and Obesity-Related Functions
Effect of Germination on Alfalfa and Buckwheat: Phytochemical Profiling by UHPLC-ESI-QTOF-MS/MS, Bioactive Compounds, and In-Vitro Studies of Their Diabetes and Obesity-Related Functions. Simon-Okomo Aloo, et al. Antioxidants (Basel). 2021 Oct;10(10):1613. PMC8533172, F6

Schematic representation of proposed pathway for formation of advanced glycation end products (AGEs). Early stages of AGE formation involve development of intermediate products. At this stage, free radicles are also released. The intermediate products disintegrate to form AGEs. The plant or conventional drug can inhibit the formation of AGEs at this stage and prevent their progression. The second stage involves interaction of AGE and receptor for AGEs (RAGE), leading to the activation of various genes such as NF-κB target genes involved in inflammation. NF-κB is an inducible transcription factor and when activated it can, in turn, stimulate other transcription genes which regulate inflammation. In the final phase, the inflammation and oxidative stress due to free radicles lead to diabetes complications.

Text mining of the figure suggests these Homo sapiens genes: BPIFA4P, PCLO, AGER, MOK, NFKB1
